Pathway: 1,6-anhydro-N-acetylmuramate degradation
Organism: Erwinia tasmaniensis (strain DSM 17950 / CFBP 7177 / CIP 109463 / NCPPB 4357 / Et1/99)

Class: Amino-sugar metabolism

Member: Anhydro-N-acetylmuramic acid kinase, gene anmK (ETA_17890), UniProt B2VEN5, EC 2.7.1.170
  1,6-anhydro-N-acetyl-beta-muramate + ATP + H2O = N-acetyl-D-muramate 6-phosphate + ADP + H(+) [RHEA:24952]
  Function: Catalyzes the specific phosphorylation of 1,6-anhydro-N-acetylmuramic acid (anhMurNAc) with the simultaneous cleavage of the 1,6-anhydro ring, generating MurNAc-6-P. Is required for the utilization of anhMurNAc either imported from the medium or derived from its own cell wall murein, and thus plays a role in cell wall recycling.
  Evidence for the pathway: by sequence model
Member: N-acetylmuramic acid 6-phosphate etherase, gene murQ (ETA_10030), UniProt B2VEB1, EC 4.2.1.126
  N-acetyl-D-muramate 6-phosphate + H2O = N-acetyl-D-glucosamine 6-phosphate + (R)-lactate [RHEA:26410]
  Function: Specifically catalyzes the cleavage of the D-lactyl ether substituent of MurNAc 6-phosphate, producing GlcNAc 6-phosphate and D-lactate. Together with AnmK, is also required for the utilization of anhydro-N-acetylmuramic acid (anhMurNAc) either imported from the medium or derived from its own cell wall murein, and thus plays a role in cell wall recycling.
  Evidence for the pathway: by sequence model
